MNXR198972: Glycerol-3-phosphate dehydrogenase (menaquinone-8)

Reaction: Menaquinol 8 (MNXM1368769) + dihydroxyacetone phosphate (MNXM77) = MK-8 (MNXM1370053) + sn-glycerol 3-phosphate (MNXM66)
Mass and charge balanced.

The same reaction in each source database:
- BiGG G3PD6 (Glycerol-3-phosphate dehydrogenase (menaquinone-8)): Dihydroxyacetone phosphate + Menaquinol 8 = Glycerol 3-phosphate + Menaquinone 8
